RHEA:71435: L-thyroxine(out) + an aromatic L-alpha-amino acid(in) = L-thyroxine(in) + an aromatic L-alpha-amino acid(out)

Left side:
- L-thyroxine [L-thyroxine zwitterion] (outside): CHEBI:58448; formula C15H11I4NO4, charge 0; SMILES [NH3+][C@@H](Cc1cc(I)c(Oc2cc(I)c(O)c(I)c2)c(I)c1)C(=O)[O-]
- an aromatic L-alpha-amino acid [aromatic L-α-amino acid zwitterion] (inside): CHEBI:84824; formula C2H4NO2R, charge 0; SMILES *[C@H]([NH3+])C(=O)[O-]
Right side:
- L-thyroxine [L-thyroxine zwitterion] (inside): CHEBI:58448; formula C15H11I4NO4, charge 0; SMILES [NH3+][C@@H](Cc1cc(I)c(Oc2cc(I)c(O)c(I)c2)c(I)c1)C(=O)[O-]
- an aromatic L-alpha-amino acid [aromatic L-α-amino acid zwitterion] (outside): CHEBI:84824; formula C2H4NO2R, charge 0; SMILES *[C@H]([NH3+])C(=O)[O-]
Reaction SMILES (left to right): [NH3+][C@@H](CC1=CC(I)=C(OC2=CC(I)=C(O)C(I)=C2)C(I)=C1)C(=O)[O-].*[C@H]([NH3+])C(=O)[O-]>>[NH3+][C@@H](CC1=CC(I)=C(OC2=CC(I)=C(O)C(I)=C2)C(I)=C1)C(=O)[O-].*[C@H]([NH3+])C(=O)[O-]
Status: approved, transport across a membrane, chemically balanced.

Enzymes curated in Swiss-Prot (4 proteins, 4 organisms):
- Homo sapiens (Human): SLC7A5, Large neutral amino acids transporter small subunit 1 (Q01650; experimental; PMID:11564694)
- Mus musculus (Mouse): Slc7a5, Large neutral amino acids transporter small subunit 1 (Q9Z127; by similarity)
- Oryctolagus cuniculus (Rabbit): SLC7A5, Large neutral amino acids transporter small subunit 1 (Q7YQK4; by similarity)
- Rattus norvegicus (Rat): Slc7a5, Large neutral amino acids transporter small subunit 1 (Q63016; by similarity)

Literature: PMID:11564694
